# ribonuclease III
KEGG ortholog K03685
Symbol: rnc, DROSHA, RNT1
EC: 3.1.26.3

Pathways:
* Ribosome biogenesis in eukaryotes (map03008)
* Proteoglycans in cancer (map05205)

Functional classification:
* KEGG Orthology (KO) > Brite Hierarchies > Protein families: genetic information processing > Messenger RNA biogenesis
* KEGG Orthology (KO) > Brite Hierarchies > Protein families: genetic information processing > Ribosome biogenesis
* KEGG Orthology (KO) > Brite Hierarchies > Protein families: genetic information processing > Chromosome and associated proteins
* Enzymes > 3. Hydrolases > 3.1  Acting on ester bonds > 3.1.26  Endoribonucleases producing 5'-phosphomonoesters > 3.1.26.3  ribonuclease III
* Messenger RNA biogenesis > Prokaryotic type > Bacterial mRNA degradation factors > RNA degradosome components > Ribonucreases
* Ribosome biogenesis > Eukaryotic type > 90S particles > RNase
* Ribosome biogenesis > Prokaryotic type > rRNA processing factors
* Chromosome and associated proteins > Eukaryotic type > Gene silencing > microRNA pathway > Microprocessor complex

Genes in model organisms:
* Homo sapiens (human): DROSHA
* Mus musculus (house mouse): Drosha
* Drosophila melanogaster (fruit fly): drosha
* Caenorhabditis elegans (nematode): drsh-1
* Saccharomyces cerevisiae (budding yeast): RNT1
* Escherichia coli K-12 MG1655: rnc
* Bacillus subtilis subsp. subtilis 168: rnc
* Rattus norvegicus (rat): Drosha
* Danio rerio (zebrafish): drosha
* Schizosaccharomyces pombe (fission yeast): pac1
* Mycobacterium tuberculosis H37Rv: rnc
* Pseudomonas aeruginosa PAO1: rnc
* Synechocystis sp. PCC 6803: rnc

Cross-references:
* COG: COG0571
* GO: 0004525

References:
* Lee Y et al. The nuclear RNase III Drosha initiates microRNA processing. Nature 425:415-9 (2003) doi:10.1038/nature01957
* Lavoie M and Abou Elela S. Yeast ribonuclease III uses a network of multiple hydrogen bonds for RNA binding and cleavage. Biochemistry 47:8514-26 (2008) doi:10.1021/bi800238u
* Drider D and Condon C. The continuing story of endoribonuclease III. J Mol Microbiol Biotechnol 8:195-200 (2004) doi:10.1159/000086700
